EC 2.5.1.7: UDP-N-acetylglucosamine 1-carboxyvinyltransferase (BRENDA) (part 5 of 5)
Reaction: phosphoenolpyruvate + UDP-N-acetyl-alpha-D-glucosamine = phosphate + UDP-N-acetyl-3-O-(1-carboxyvinyl)-alpha-D-glucosamine

Purification:
- ammonium sulfate precipitation, phenyl-Sepharose column chromatography, Q-Sepharose column chromatography, Superdex 200 gel filtration, and Sephadex G-25 gel filtration; Enterobacter cloacae [Zhu 2012]
- by metal affinity chromatography with a nickel column; Aliivibrio fischeri [Kumar 2009]
- by using affinity chromatography; Staphylococcus aureus [Blake 2009]
- covalent adduct of enzyme and phosphoenolpyruvate; Enterobacter cloacae [Krekel 2000]
- MurA purification is done by using self packed amylose resin column; Escherichia coli, Pseudomonas aeruginosa [Dube 2010]
- native and recombinant from Escherichia coli; Escherichia coli [Marquardt 1992]
- Ni-NTA affinity column chromatography; Haemophilus influenzae [Han 2013]
- Ni-NTA agarose column chromatography and Superdex 75 gel filtration; Aliivibrio fischeri [Bensen 2012]
- Ni-NTA column chromatography; Mycolicibacterium smegmatis, Mycobacterium tuberculosis [Xu 2014]
- Ni-NTA column chromatography and gel filtration; Haemophilus influenzae [Han 2011]
- Ni-NTA resin chromatography, HiLoad XK 16 Superdex 200 prep-grade gel filtration, and Mono Q HR10/10 column chromatography; Haemophilus influenzae [Yoon 2005]
- Ni2+-chelating resin column chromatography, and gel filtration; Wolbachia sp. [Shahab 2014]
- nickel affinity column chromatography; Enterococcus faecalis [Vesic 2012]
- on to a HiTrap QP-Sepharose HP ion exchange column; Escherichia coli [Jackson 2009]
- partial; Staphylococcus epidermidis [Wickus 1973]
- purified protein has significant amounts of UDP-N-acteylmuramic acid bound; Escherichia coli [Mizyed 2005]
- recombinant from Escherichia coli; Enterobacter cloacae [Krekel 1999]
- recombinant from overexpresssing strain; Escherichia coli [Dai 2002]
- recombinant wild-type and mutants from Escherichia coli; Enterobacter cloacae [Samland 1999]
- recombinant, 2 isoforms from Escherichia coli; Streptococcus pneumoniae [Du 2000]

Application:
- drug development (MurA will be a useful target to identify potential inhibitors of fosfomycin resistance in pharmacological studies); Aliivibrio fischeri [Kumar 2009]
- drug development (cell-wall synthesis is an important target for antibacterial agents, and MurA is one of the few enzymes involved in the cytoplasmic stage of peptidoglycan biosynthesis which is specifically inhibited by an existing antimicrobial agent); Staphylococcus aureus [Blake 2009]
- drug development (enzyme is an ideal target for the discovery of novel antibiotics against gram-negative pathogens as they have only one copy of murA gene in its genome); Escherichia coli, Pseudomonas aeruginosa [Dube 2010]
- medicine (enzyme is a target for the antibiotic fosfomycin); Escherichia coli, Enterobacter cloacae [Skarzynski 1996, Krekel 1999, Samland 1999]
- medicine (target for development of antibacterial agents); Escherichia coli, Chlamydia trachomatis [Dai 2002, McCoy 2003]

Names used:
- phylogenetic tree; Streptococcus pneumoniae [Du 2000]
- enol-pyruvyltransferase; Enterobacter cloacae [Wanke 1992]
- enolpyruvyl UDP-GlcNAc synthase; Escherichia coli [Zhang 2006, Jackson 2009]
- EPT; Enterobacter cloacae [Schoenbrunn 1996]
- MurA; Escherichia coli, Enterobacter cloacae, Simkania negevensis, Waddlia chondrophila, Haemophilus influenzae, Pseudomonas aeruginosa, Aliivibrio fischeri, Staphylococcus aureus, Streptococcus pneumoniae, Mycobacterium tuberculosis, uncultured bacterium, Acinetobacter baumannii, Wolbachia sp., Mycolicibacterium smegmatis, Fusobacterium nucleatum subsp. nucleatum [Zhang 2006, Eschenburg 2005b, Klein 2006, Griffiths 2006, Yoon 2005, Molina-Lopez 2006, Kumar 2009, Jackson 2009, Jin 2009, Blake 2009, Dube 2010, Bensen 2012, Gautam 2011, Cheng 2013, Han 2011, Babajan 2011, Miller 2010, Zhu 2012, Kaur 2013, Hrast 2014, Shigetomi 2013, Han 2013, Shahab 2014, Xu 2014, Boulhissa 2020]
- MurA; further papers [Alhaji Isa 2018, Sonkar 2019, Sonkar 2017, Mihalovits 2019, Kumar 2017]
- MurA (recombinant enzyme); Escherichia coli [Mizyed 2005]
- MurA enzyme; Pseudomonas aeruginosa [Lima 2017]
- MurAA; Enterococcus faecalis [Vesic 2012]
- MurZ; Staphylococcus aureus [Blake 2009]
- UDP-GlcNAc enolpyruvyl transferase; Escherichia coli, Enterobacter cloacae, Staphylococcus aureus [Kim 1995a, Kim 1996, Blake 2009]
- UDP-N-acetylglucosamine 1-carboxyvinyl transferase; Enterococcus faecalis [Vesic 2012]
- UDP-N-acetylglucosamine 1-carboxyvinyl-transferase; Escherichia coli, Enterobacter cloacae [Hrast 2014, Shigetomi 2013]
- UDP-N-acetylglucosamine 1-carboxyvinyltransferase; Enterobacter cloacae [Zhu 2012]
- UDP-N-acetylglucosamine enolpyruvyl transferase; Enterobacter cloacae, Escherichia coli, Simkania negevensis, Waddlia chondrophila, Haemophilus influenzae, Aliivibrio fischeri, Staphylococcus aureus, Pseudomonas aeruginosa, Streptococcus pneumoniae, Mycobacterium tuberculosis, uncultured bacterium, Wolbachia sp. [Eschenburg 2005b, Klein 2006, Griffiths 2006, Yoon 2005, Kumar 2009, Jin 2009, Blake 2009, Dube 2010, Bensen 2012, Gautam 2011, Cheng 2013, Han 2011, Miller 2010, Han 2013, Shahab 2014, Lima 2017]
- UDP-N-acetylglucosamine enolpyruvyle transferase; Mycolicibacterium smegmatis, Mycobacterium tuberculosis [Xu 2014]
- UDP-N-acetylglucosamine enolpyruvyltransferase; Enterobacter cloacae [Schoenbrunn 1996, Krekel 2000]
- UDP-N-acetylglucosamine-enolpyruvyl transferase; Acinetobacter baumannii [Kaur 2013]
- UDP-NAG enolpyruvyl transferase; Mycobacterium tuberculosis [Babajan 2011]
- UNAG enolpyruvyl transferase; Pseudomonas aeruginosa [Molina-Lopez 2006]

References:
[Wickus 1973] Wickus, G.G.; Strominger, J.L. Partial purification and properties of the pyruvate-uridine diphospho-N-acetylglucosamine transferase from Staphylococcus epidermidis (1973), J. Bacteriol., 113, 287-290.
[Wanke 1992] Wanke, C.; Falchetto, R.; Amrhein, N. The UDP-N-acetylglucosamine 1-carboxyvinyl-transferase of Enterobacter cloacae. Molecular cloning, sequencing of the gene and overexpression of the enzyme (1992), FEBS Lett., 301, 271-276.
[Marquardt 1992] Marquardt, J.L.; Siegele, D.A.; Kolter, R.; Walsh, C.T. Cloning and sequencing of Escherichia coli murZ and purification of its product, a UDP-N-acetylglucosamine enolpyruvyl transferase (1992), J. Bacteriol., 174, 5748-5752.
[Kim 1995a] Kim, D.H.; Lees, W.J.; Walsh, C.T. Stereochemical analysis of the tetrahedral adduct formed at the active site of UDP-GlcNAc enolpyruvyl transferase from the pseudosubstrates, (E)- and (Z)-3-fluorophosphoenolpyruvate, in D2O (1995), J. Am. Chem. Soc., 117, 6380-6381.
[Kim 1996] Kim, D.H.; Lees, W.J.; Kempsell, K.E.; Lane, W.S.; Duncan, K.; Walsh, C.T. Characterization of a Cys115 to Asp substitution in the Escherichia coli cell wall biosynthetic enzyme UDP-GlcNAc enolpyruvyl transferase (MurA) that confers resistance to inactivation by the antibiotic fosfomycin (1996), Biochemistry, 35, 4923-4928.
[Skarzynski 1996] Skarzynski, T.; Mistry, A.; Wonacott, A.; Hutchinson, S.E.; Kelly, V.A.; Duncan, K. Structure of UDP-N-acetylglucosamine enolpyruvyl transferase, and enzyme essential for the synthesis of bacterial peptidoglycan, complexed with substrate UDP-N-acetylglucosamine and the drug fosfomycin (1996), Structure, 4, 1465-1474.
[Schoenbrunn 1996] Schoenbrunn, E.; Sack, S.; Eschenburg, S.; Perrakis, A.; Krekel, F.; Amrhein, N.; Mandelkow, E. Crystal structure of UDP-N-acetylglucosamine enolpyruvyltransferase, the target of the antibiotic fosfomycin (1996), Structure, 4, 1065-1075.
[Krekel 1999] Krekel, F.; Oecking, C.; Amrhein, N.; Macheroux, P. Substrate and inhibitor-induced conformational changes in the structurally related enzymes UDP-N-acetylglucosamine enolpyruvyl transferase (MurA) and 5-enolpyruvylshikimate 3-phosphate synthase (EPSPS) (1999), Biochemistry, 38, 8864-8878.
[Samland 1999] Samland, A.K.; Amrhein, N.; Macheroux, P. Lysine 22 in UDP-N-acetylglucosamine enolpyruvyl transferase from Enterobacter cloacae is crucial for enzymatic activity and the formation of covalent adducts with the substrate phosphoenolpyruvate and the antibiotic fosfomycin (1999), Biochemistry, 38, 13162-13169.
[Du 2000] Du, W.; Brown, J.R.; Sylvester, D.R.; Huang, J.; Chalker, A.F.; So, C.Y.; Holmes, D.J.; Payne, D.J.; Wallis, N.G. Two active forms of UDP-N-acetylglucosamine enolpyruvyl transferase in gram-positive bacteria (2000), J. Bacteriol., 182, 4146-4152.
[Krekel 2000] Krekel, F.; Samland, A.K.; Macheroux, P.; Amrhein, N.; Evans, J.N.S. Determination of the pKa value of C115 in MurA (UDP-N-acetylglucosamine enolpyruvyltransferase) from Enterobacter cloacae (2000), Biochemistry, 39, 12671-12677.
[Dai 2002] Dai, H.J.; Parker, C.N.; Bao, J.J. Characterization and inhibition study of MurA enzyme by capillary electrophoresis (2002), J. Chromatogr. B, 766, 123-132.
[McCoy 2003] McCoy, A.J.; Sandlin, R.C.; Maurelli, A.T. In vitro and in vivo functional activity of Chlamydia MurA, a UDP-N-acetylglucosamine enolpyruvyl transferase involved in peptidoglycan synthesis and fosfomycin resistance (2003), J. Bacteriol., 185, 1218-1228.
[Mizyed 2005] Mizyed, S.; Oddone, A.; Byczynski, B.; Hughes, D.W.; Berti, P.J. UDP-N-acetylmuramic acid (UDP-MurNAc) is a potent inhibitor of MurA (enolpyruvyl-UDP-GlcNAc synthase) (2005), Biochemistry, 44, 4011-4017.
[Zhang 2006] Zhang, F.; Berti, P.J. Phosphate analogues as probes of the catalytic mechanisms of MurA and AroA, two carboxyvinyl transferases (2006), Biochemistry, 45, 6027-6037.
[Eschenburg 2005b] Eschenburg, S.; Priestman, M.; Schoenbrunn, E. Evidence that the fosfomycin target Cys115 in UDP-N-acetylglucosamine enolpyruvyl transferase (MurA) is essential for product release (2005), J. Biol. Chem., 280, 3757-3763.
[Klein 2006] Klein, C.D.; Bachelier, A. Molecular modeling and bioinformatical analysis of the antibacterial target enzyme MurA from a drug design perspective (2006), J. Comput. Aided Mol. Des., 20, 621-628.
[Griffiths 2006] Griffiths, E.; Gupta, R.S. Lateral transfers of serine hydroxymethyltransferase (glyA) and UDP-N-acetylglucosamine enolpyruvyl transferase (murA) genes from free-living Actinobacteria to the parasitic chlamydiae (2006), J. Mol. Evol., 63, 283-296.
[Yoon 2005] Yoon, H.J.; Ku, M.J.; Ahn, H.J.; Lee, B.I.; Mikami, B.; Suh, S.W. Crystallization and preliminary X-ray crystallographic analysis of UDP-N-acetylglucosamine enolpyruvyl transferase from Haemophilus influenzae in complex with UDP-N-acetylglucosamine and fosfomycin (2005), Mol. Cell, 19, 398-401.
[Molina-Lopez 2006] Molina-Lopez, J.; Sanschagrin, F.; Levesque, R.C. A peptide inhibitor of MurA UDP-N-acetylglucosamine enolpyruvyl transferase: the first committed step in peptidoglycan biosynthesis (2006), Peptides, 27, 3115-3121.
[Kumar 2009] Kumar, S.; Parvathi, A.; Hernandez, R.L.; Cadle, K.M.; Varela, M.F. Identification of a novel UDP-N-acetylglucosamine enolpyruvyl transferase (MurA) from Vibrio fischeri that confers high fosfomycin resistance in Escherichia coli (2009), Arch. Microbiol., 191, 425-429.
[Jackson 2009] Jackson, S.G.; Zhang, F.; Chindemi, P.; Junop, M.S.; Berti, P.J. Evidence of kinetic control of ligand binding and staged product release in MurA (enolpyruvyl UDP-GlcNAc synthase)-catalyzed reactions (2009), Biochemistry, 48, 11715-11723.
[Jin 2009] Jin, B.S.; Han, S.G.; Lee, W.K.; Ryoo, S.W.; Lee, S.J.; Suh, S.W.; Yu, Y.G. Inhibitory mechanism of novel inhibitors of UDP-N-acetylglucosamine enolpyruvyl transferase from Haemophilus influenzae (2009), J. Microbiol. Biotechnol., 19, 1582-1589.
[Blake 2009] Blake, K.L.; ONeill, A.J.; Mengin-Lecreulx, D.; Henderson, P.J.; Bostock, J.M.; Dunsmore, C.J.; Simmons, K.J.; Fishwick, C.W.; Leeds, J.A.; Chopra, I. The nature of Staphylococcus aureus MurA and MurZ and approaches for detection of peptidoglycan biosynthesis inhibitors (2009), Mol. Microbiol., 72, 335-343.
[Dube 2010] Dube, S.; Nanda, K.; Rani, R.; Kaur, N.; Nagpal, J.; Upadhyay, D.; Cliffe, I.; Saini, K.; Purnapatre, K. UDP-N-acetylglucosamine enolpyruvyl transferase from Pseudomonas aeruginosa (2010), World J. Microbiol. Biotechnol., 26, 1623-1629.
[Bensen 2012] Bensen, D.C.; Rodriguez, S.; Nix, J.; Cunningham, M.L.; Tari, L.W. Structure of MurA (UDP-N-acetylglucosamine enolpyruvyl transferase) from Vibrio fischeri in complex with substrate UDP-N-acetylglucosamine and the drug fosfomycin (2012), Acta Crystallogr. Sect. F, 68, 382-385.
[Vesic 2012] Vesic, D.; Kristich, C.J. MurAA is required for intrinsic cephalosporin resistance of Enterococcus faecalis (2012), Antimicrob. Agents Chemother., 56, 2443-2451.
[Gautam 2011] Gautam, A.; Rishi, P.; Tewari, R. UDP-N-acetylglucosamine enolpyruvyl transferase as a potential target for antibacterial chemotherapy: recent developments (2011), Appl. Microbiol. Biotechnol., 92, 211-225.
[Cheng 2013] Cheng, G.; Hu, Y.; Lu, N.; Li, J.; Wang, Z.; Chen, Q.; Zhu, B. Identification of a novel fosfomycin-resistant UDP-N-acetylglucosamine enolpyruvyl transferase (MurA) from a soil metagenome (2013), Biotechnol. Lett., 35, 273-278.
[Han 2011] Han, S.; Jin, B.; Lee, W.; Yu, Y. Kinetic properties of wild-type and C117D mutant UDP-N-acetylglucosamine enolpyruvyl transferase (MurA) from Haemophilus influenzae (2011), Bull. Korean Chem. Soc., 32, 2549-2552.
[Babajan 2011] Babajan, B.; Chaitanya, M.; Rajsekhar, C.; Gowsia, D.; Madhusudhana, P.; Naveen, M.; Chitta, S.K.; Anuradha, C.M. Comprehensive structural and functional characterization of Mycobacterium tuberculosis UDP-NAG enolpyruvyl transferase (Mtb-MurA) and prediction of its accurate binding affinities with inhibitors (2011), Interdiscip. Sci., 3, 204-216.
[Miller 2010] Miller, K.; Dunsmore, C.J.; Leeds, J.A.; Patching, S.G.; Sachdeva, M.; Blake, K.L.; Stubbings, W.J.; Simmons, K.J.; Henderson, P.J.; De Los Angeles, J.; Fishwick, C.W.; Chopra, I. Benzothioxalone derivatives as novel inhibitors of UDP-N-acetylglucosamine enolpyruvyl transferases (MurA and MurZ) (2010), J. Antimicrob. Chemother., 65, 2566-2573.
[Zhu 2012] Zhu, J.Y.; Yang, Y.; Han, H.; Betzi, S.; Olesen, S.H.; Marsilio, F.; Schoenbrunn, E. Functional consequence of covalent reaction of phosphoenolpyruvate with UDP-N-acetylglucosamine 1-carboxyvinyltransferase (MurA) (2012), J. Biol. Chem., 287, 12657-12667.
[Kaur 2013] Kaur, N.; Khokhar, M.; Jain, V.; Bharatam, P.V.; Sandhir, R.; Tewari, R. Identification of druggable targets for Acinetobacter baumannii via subtractive genomics and plausible inhibitors for MurA and MurB (2013), Appl. Biochem. Biotechnol., 171, 417-436.
[Hrast 2014] Hrast, M.; Sosic, I.; Sink, R.; Gobec, S. Inhibitors of the peptidoglycan biosynthesis enzymes MurA-F (2014), Bioorg. Chem., 55, 2-15.
[Shigetomi 2013] Shigetomi, K.; Olesen, S.H.; Yang, Y.; Mitsuhashi, S.; Schoenbrunn, E.; Ubukata, M. MurA as a primary target of tulipalin B and 6-tuliposide B (2013), Biosci. Biotechnol. Biochem., 77, 2517-2519.
[Han 2013] Han, S.G.; Lee, W.K.; Jin, B.S.; Lee, K.I.; Lee, H.H.; Yu, Y.G. Identification of novel irreversible inhibitors of UDP-N-acetylglucosamine enolpyruvyl transferase (MurA) from Haemophilus influenzae (2013), J. Microbiol. Biotechnol., 23, 329-334.
[Shahab 2014] Shahab, M.; Verma, M.; Pathak, M.; Mitra, K.; Misra-Bhattacharya, S. Cloning, expression and characterization of UDP-N-acetylglucosamine enolpyruvyl transferase (MurA) from Wolbachia endosymbiont of human lymphatic filarial parasite Brugia malayi (2014), PLoS ONE, 9, e99884.
[Xu 2014] Xu, L.; Wu, D.; Liu, L.; Zheng, Q.; Song, Y.; Ye, L.; Sha, S.; Kang, J.; Xin, Y.; Ma, Y. Characterization of mycobacterial UDP-N-acetylglucosamine enolpyruvyle transferase (MurA) (2014), Res. Microbiol., 165, 91-101.
[Lima 2017] Lima, A.H.; Dos Santos, A.M.; Alves, C.N.; Lameira, J. Computed insight into a peptide inhibitor preventing the induced fit mechanism of MurA enzyme from Pseudomonas aeruginosa (2017), Chem. Biol. Drug Des., 89, 599-607 .
[Boulhissa 2020] Boulhissa, I.; Chikhi, A.; Bensegueni, A.; Ghattas, M.A.; Mokrani, E.H.; Alrawashdeh, S.; Eddin Obaid, D.E. Investigation for new inhibitors of UDP-N-acetylglucosamine enolpyruvyl transferase (MurA) by virtual screening with antibacterial sssessment (2020), Curr. Comput. Aided Drug Des., 17, 214-224.
[Alhaji Isa 2018] Alhaji Isa, M.; Majumdar, R.; Haider, S.; Kandasamy, S. Molecular modelling and dynamic simulation of UDP-N-acetylglucosamine 1-carboxyvinyltransferase (MurA) from Mycobacterium tuberculosis using in silico approach (2018), Inform. Med. Unlocked, 12, 56-66 .
[Sonkar 2019] Sonkar, A.; Shukla, H.; Shukla, R.; Kalita, J.; Tripathi, T. Unfolding of Acinetobacter baumannii MurA proceeds through a metastable intermediate A combined spectroscopic and computational investigation (2019), Int. J. Biol. Macromol., 126, 941-951 .
[Sonkar 2017] Sonkar, A.; Shukla, H.; Shukla, R.; Kalita, J.; Pandey, T.; Tripathi, T. UDP-N-Acetylglucosamine enolpyruvyl transferase (MurA) of Acinetobacter baumannii (AbMurA) Structural and functional properties (2017), Int. J. Biol. Macromol., 97, 106-114 .
[Mihalovits 2019] Mihalovits, L.M.; Ferenczy, G.G.; Keseru, G.M. Catalytic mechanism and covalent inhibition of UDP-N-acetylglucosamine enolpyruvyl transferase (MurA) Implications to the design of novel antibacterials (2019), J. Chem. Inf. Model., 59, 5161-5173 .
[Kumar 2017] Kumar, A.; Saranathan, R.; Prashanth, K.; Tiwary, B.K.; Krishna, R. Inhibition of the MurA enzyme in Fusobacterium nucleatum by potential inhibitors identified through computational and in vitro approaches (2017), Mol. Biosyst., 13, 939-954 .